One subsystem of iECP_1309, a genome-scale metabolic model of Escherichia coli 536: 9 reactions and 10 genes.

reaction | equation | compartment | EC | gene rule | PMID
Glycolaldehyde dehydrogenase | Glycolaldehyde + H2O + Nicotinamide adenine dinucleotide → Glycolate + 2 H+ + Nicotinamide adenine dinucleotide - reduced | cytosol | 1.2.1.21 | ECP_1420 | -
Aminomethyltransferase | 5-Formyltetrahydrofolate + H+ → H2O + 5,10-Methenyltetrahydrofolate | cytosol | 2.1.2.10 | ECP_2904 | -
Methenyltetrahydrofolate cyclohydrolase | H2O + 5,10-Methenyltetrahydrofolate ⇌ 10-Formyltetrahydrofolate + H+ | cytosol | 3.5.4.9, 1.5.1.15 | ECP_0590 | -
Formyltetrahydrofolate deformylase | 10-Formyltetrahydrofolate + H2O → Formate + H+ + 5,6,7,8-Tetrahydrofolate | cytosol | 3.5.1.10 | ECP_1279 | -
Formate-tetrahydrofolate ligase | ATP + Formate + 5,6,7,8-Tetrahydrofolate → 10-Formyltetrahydrofolate + ADP + Phosphate | cytosol | 6.3.4.3 | - | -
Glycine Cleavage System | Glycine + Nicotinamide adenine dinucleotide + 5,6,7,8-Tetrahydrofolate → CO2 + 5,10-Methylenetetrahydrofolate + Nicotinamide adenine dinucleotide - reduced + Ammonium | cytosol | 1.4.4.2, 1.8.1.4, 2.1.2.10 | ECP_2897 and ECP_2896 and ECP_2898 and ECP_0123 | -
Methylenetetrahydrofolate dehydrogenase (NADP) | 5,10-Methylenetetrahydrofolate + Nicotinamide adenine dinucleotide phosphate ⇌ 5,10-Methenyltetrahydrofolate + Nicotinamide adenine dinucleotide phosphate - reduced | cytosol | 1.5.1.5 | ECP_0590 | -
Tetrahydrofolate aminomethyltransferase | H2O + 5,10-Methenyltetrahydrofolate → 5-Formyltetrahydrofolate + H+ | cytosol | 2.1.2.10 | ECP_2552 | -
5,10-methylenetetrahydrofolate reductase (NADH) | 2 H+ + 5,10-Methylenetetrahydrofolate + Nicotinamide adenine dinucleotide - reduced → 5-Methyltetrahydrofolate + Nicotinamide adenine dinucleotide | cytosol | 1.5.1.20 | ECP_4155 | -

Genes: ECP_2904, ECP_1279, ECP_1420, ECP_2897, ECP_2896, ECP_2898, ECP_0123, ECP_0590, ECP_4155, ECP_2552

Subsystem: Folate Metabolism